RHEA:46464: (24S)-25-epoxycholesterol + reduced [NADPH--hemoprotein reductase] + O2 = (24S,25)-epoxy-7alpha-hydroxycholesterol + oxidized [NADPH--hemoprotein reductase] + H2O + H(+)

Left side:
- (24S)-25-epoxycholesterol [24(S),25-epoxycholesterol]: CHEBI:41633; formula C27H44O2, charge 0; SMILES C[C@H](CC[C@@H]1OC1(C)C)[C@H]1CC[C@H]2[C@@H]3CC=C4C[C@@H](O)CC[C@]4(C)[C@H]3CC[C@]12C
- reduced [NADPH--hemoprotein reductase]: GENERIC:11964; reactive part FMNH2 (CHEBI:57618)
- O2 [dioxygen]: CHEBI:15379; formula O2, charge 0; SMILES O=O
Right side:
- (24S,25)-epoxy-7alpha-hydroxycholesterol [(24S,25)-epoxy-7α-hydroxycholesterol]: CHEBI:86146; formula C27H44O3, charge 0; SMILES C[C@H](CC[C@@H]1OC1(C)C)[C@H]1CC[C@H]2[C@@H]3[C@H](O)C=C4C[C@@H](O)CC[C@]4(C)[C@H]3CC[C@]12C
- oxidized [NADPH--hemoprotein reductase]: GENERIC:11965; reactive part FMN (CHEBI:58210)
- H2O [water]: CHEBI:15377; formula H2O, charge 0; SMILES O
- H(+) [hydron]: CHEBI:15378; formula H, charge 1; SMILES [H+]
Reaction SMILES (left to right): [H][C@@]12C/C=C3/C[C@@H](O)CC[C@]3(C)[C@@]1([H])CC[C@@]1(C)[C@@]2([H])CC[C@]1([H])[C@H](C)CC[C@]1([H])OC1(C)C.CC1=C(C)C=C2C(=C1)NC1=C(NC(=O)NC1=O)N2C[C@H](O)[C@H](O)[C@H](O)COP(=O)([O-])[O-].O=O>>[H][C@]12CC[C@@]3(C)[C@@]([H])(CC[C@]3([H])[C@H](C)CC[C@]3([H])OC3(C)C)[C@]1([H])[C@H](O)/C=C1/C[C@@H](O)CC[C@@]12C.CC1=C(C)C=C2C(=C1)/N=C1/C(=O)[N-]C(=O)N=C1N2C[C@H](O)[C@H](O)[C@H](O)COP(=O)([O-])[O-].[H]O[H].[H+]
Status: approved, chemically balanced.

Enzymes curated in Swiss-Prot (2 proteins, 2 organisms):
- Mus musculus (Mouse): Cyp7b1, Cytochrome P450 7B1 (Q60991; physiological direction left-to-right; experimental; PMID:10748047)
- Homo sapiens (Human): CYP7B1, Cytochrome P450 7B1 (O75881; physiological direction left-to-right; by similarity)

Literature: PMID:10748047
